DUSP23
Organism: Homo sapiens
Modification: dephosphorylation
Protein name: Dual specificity protein phosphatase 23

Substrates and sites (the sources may list a subunit or partner of the modifying enzyme):
- GCM1: Ser322 [SIGNOR; PMID 20855292]